Reaction: 1,2-Diacyl-sn-glycerol(16:1(9Z)/20:4(5Z,8Z,11Z,14Z)) (MNXM1091528) + Phosphatidylethanolamine(18:1(9Z)/20:4(5Z,8Z,11Z,14Z)) (MNXM1093882) = Triacylglycerol (16:1(9Z)/20:4(5Z,8Z,11Z,14Z)/20:4(5Z,8Z,11Z,14Z)) (MNXM1094201) + 1-Oleoylglycerophosphoethanolamine (Delta 9) (MNXM9584)
Not balanced or not checked.

The same reaction in each source database:
- BiGG: 1-Acyl-sn-glycero-3-phosphoethanolamine (n-C18:1) + Triacylglycerol (16:1(9Z)/20:4(5Z,8Z,11Z,14Z)/20:4(5Z,8Z,11Z,14Z)) = 1,2-Diacyl-sn-glycerol(16:1(9Z)/20:4(5Z,8Z,11Z,14Z)) + Phosphatidylethanolamine(18:1(9Z)/20:4(5Z,8Z,11Z,14Z))

Names: Phospholipid: diacylglycerol acyltransferase (16:1(9Z)/20:4(5Z,8Z,11Z,14Z)/20:4(5Z,8Z,11Z,14Z))

Source identifiers: BiGG PLDAGAT_HDE_ARA_ARA_PE_14_c
MetaNetX MNXR161192
